Enzyme class EC 5.3.3.-: Isomerases > Intramolecular oxidoreductases > Transposing C=C bonds

Members:

- EC 5.3.3.1: steroid Delta-isomerase. a 3-oxo-Delta(5)-steroid = a 3-oxo-Delta(4)-steroid
- EC 5.3.3.2: isopentenyl-diphosphate Delta-isomerase. isopentenyl diphosphate = dimethylallyl diphosphate
- EC 5.3.3.3: vinylacetyl-CoA Delta-isomerase. vinylacetyl-CoA = (2E)-butenoyl-CoA
- EC 5.3.3.4: muconolactone Delta-isomerase. (S)-muconolactone = (4,5-dihydro-5-oxofuran-2-yl)-acetate
- EC 5.3.3.5: cholestenol Delta-isomerase. lathosterol = 5alpha-cholest-8-en-3beta-ol
- EC 5.3.3.6: methylitaconate Delta-isomerase. 2-methylene-3-methylsuccinate = dimethylmaleate
- EC 5.3.3.7: aconitate Delta-isomerase. trans-aconitate = cis-aconitate
- EC 5.3.3.8: Delta(3)-Delta(2)-enoyl-CoA isomerase. (1) a (3Z)-enoyl-CoA = a 4-saturated (2E)-enoyl-CoA. (2) a (3E)-enoyl-CoA = a 4-saturated (2E)-enoyl-CoA
- EC 5.3.3.9: prostaglandin-A1 Delta-isomerase. prostaglandin A1 = prostaglandin C1
- EC 5.3.3.10: 5-carboxymethyl-2-hydroxymuconate Delta-isomerase. (2E,4Z)-5-hydroxypenta-2,4-diene-1,2,5-tricarboxylate = (3E,5R)-5-carboxy-2-oxohept-3-enedioate
- EC 5.3.3.11: isopiperitenone Delta-isomerase. isopiperitenone = piperitenone
- EC 5.3.3.12: L-dopachrome isomerase. L-dopachrome = 5,6-dihydroxyindole-2-carboxylate
- EC 5.3.3.13: polyenoic fatty acid isomerase. (5Z,8Z,11Z,14Z,17Z)-eicosapentaenoate = (5Z,7E,9E,14Z,17Z)-icosapentaenoate
- EC 5.3.3.14: trans-2-decenoyl-[acyl-carrier-protein] isomerase. (2E)-decenoyl-[ACP] = (3Z)-decenoyl-[ACP]
- EC 5.3.3.15: Transferred entry: 5.3.2.7 (ascopyrone tautomerase)
- EC 5.3.3.16: Transferred entry: 5.3.2.8 (4-oxalomesaconate tautomerase)
- EC 5.3.3.17: trans-2,3-dihydro-3-hydroxyanthranilate isomerase. (5S,6S)-6-amino-5-hydroxycyclohexa-1,3-diene-1-carboxyate = (1R,6S)-6-amino-5-oxocyclohex-2-ene-1-carboxylate
- EC 5.3.3.18: 2-(1,2-epoxy-1,2-dihydrophenyl)acetyl-CoA isomerase. 2-(1,2-epoxy-1,2-dihydrophenyl)acetyl-CoA = 2-oxepin-2(3H)-ylideneacetyl-CoA
- EC 5.3.3.19: 3-[(4R)-4-hydroxycyclohexa-1,5-dien-1-yl]-2-oxopropanoate isomerase. 3-[(4R)-4-hydroxycyclohexa-1,5-dien-1-yl]-2-oxopropanoate = 3-[(1E,4R)-4-hydroxycyclohex-2-en-1-ylidene]pyruvate
- EC 5.3.3.20: Transferred entry: 5.4.99.64 (2-hydroxyisobutanoyl-CoA mutase)
- EC 5.3.3.21: Delta(3,5)-Delta(2,4)-dienoyl-CoA isomerase. a (3E,5Z)-dienoyl-CoA = a (2E,4E)-(5,6-saturated)-dienoyl-CoA
- EC 5.3.3.22: lutein isomerase. lutein = (3R,3'S)-zeaxanthin
- EC 5.3.3.23: S-methyl-5-thioribulose 1-phosphate isomerase. (1) 5-(methylsulfanyl)-D-ribulose 1-phosphate = S-methyl-1-thio-D-xylulose 5-phosphate. (2) 5-(methylsulfanyl)-D-ribulose 1-phosphate = 1-(methylsulfanyl)ribulose 5-phosphate
- EC 5.3.3.24: neopinone isomerase. neopinone = codeinone
